bZIP transcription factor complex, BATF2-CEBPA
Organism: Homo sapiens
Complex Portal accession: CPX-7065
Also called: CEBPA-BATF2 transcription factor complex
Assembly: Heterodimer

Transcription factor complex which binds to a specific DNA consensus sequence to regulate transcription. The DNA recognition sequence depends on the composition of the bZIP dimer with the complex either binding to the preferred region of one of the partners or to a novel bZIP cognate site.

Properties: Dimerization is mediated by the basic leucine-zipper (bZIP) 60-80 amino acid domain, consisting of a highly conserved DNA binding basic region and a more diversified leucine zipper dimerization region. The latter domain adopts an alpha helical structure where leucine, or leucine-like, side chains line up on the same side of the helix and interact with the alpha helix of the leucine zipper of the other family member to enable dimer formation. DNA binding specificity appears to be linked to low-affinity binding sites which guide transcription factors to their cognate target sites.

Gene Ontology: regulation of transcription by RNA polymerase II (GO:0006357); nucleus (GO:0005634); RNA polymerase II transcription regulatory region sequence-specific DNA binding (GO:0000977); DNA-binding transcription factor activity, RNA polymerase II-specific (GO:0000981); RNA polymerase II transcription regulator complex (GO:0090575)

Components:
CEBPA (CCAAT/enhancer-binding protein alpha, UniProt P49715), 1 copy
BATF2 (Basic leucine zipper transcriptional factor ATF-like 2, UniProt Q8N1L9), 1 copy

Evidence: physical interaction evidence used in manual assertion (ECO:0000353); intact:EBI-26586460
References: PMID 28186491, PMID 23661758